Organism: Homo sapiens

Regulation collected from pathway and interaction resources:
1. TP53 (Cellular tumor antigen p53) activates [this gene product] [SPIKE; PMID 19843866]
2. AR (Androgen receptor) regulates transcription of [this gene product] [HTRIdb; PMID 20610535]
3. ESR2 (Estrogen receptor beta) regulates transcription of [this gene product] [PAZAR; PMID 21235772]
4. FOS (Protein c-Fos) induces transcription of [this gene product] [ExTRI, JASPAR, NTNU.Curated, PAZAR, DoRothEA confidence C; PMID 2690103]
5. NFKB1 complex represses transcription of [this gene product] [ExTRI, NTNU.Curated; PMID 24140127]
6. NFKB1 (Nuclear factor NF-kappa-B p105 subunit) represses transcription of [this gene product] [ExTRI, NTNU.Curated; PMID 24140127]
7. NFKB1+NFKB2 complex represses transcription of [this gene product] [ExTRI, NTNU.Curated; PMID 24140127]
8. NFKB1+REL complex represses transcription of [this gene product] [ExTRI, NTNU.Curated; PMID 24140127]
9. NFKB1+RELA complex represses transcription of [this gene product] [ExTRI, NTNU.Curated; PMID 24140127]
10. NFKB1+RELB complex represses transcription of [this gene product] [ExTRI, NTNU.Curated; PMID 24140127]
11. NFKB2 complex represses transcription of [this gene product] [ExTRI, NTNU.Curated; PMID 24140127]
12. NFKB2+REL complex represses transcription of [this gene product] [ExTRI, NTNU.Curated; PMID 24140127]
13. NFKB2+RELA complex represses transcription of [this gene product] [ExTRI, NTNU.Curated; PMID 24140127]
14. NFKB2+RELB complex represses transcription of [this gene product] [ExTRI, NTNU.Curated; PMID 24140127]
15. REL complex represses transcription of [this gene product] [ExTRI, NTNU.Curated; PMID 24140127]
16. RELA complex represses transcription of [this gene product] [ExTRI, NTNU.Curated; PMID 24140127]
17. RELA+RELB complex represses transcription of [this gene product] [ExTRI, NTNU.Curated; PMID 24140127]
18. RELB complex represses transcription of [this gene product] [ExTRI, NTNU.Curated; PMID 24140127]
19. REL+RELA complex represses transcription of [this gene product] [ExTRI, NTNU.Curated; PMID 24140127]
20. REL+RELB complex represses transcription of [this gene product] [ExTRI, NTNU.Curated; PMID 24140127]
21. SP1 (Transcription factor Sp1) induces transcription of [this gene product] [ExTRI, HTRI, HTRIdb, DoRothEA confidence D; PMID 17456793]
22. SP3 (Transcription factor Sp3) induces transcription of [this gene product] [HTRI, HTRIdb, DoRothEA confidence D; PMID 17456793]
23. Binding partners, no direction known: ANXA4 [HuRI, InnateDB, IntAct; PMID 25416956, 32296183]; [this gene product] [DIP, HINT; PMID 25622091, 38308046]

Intercellular roles and location: intracellular, receptor

Target: PADI4
Identifier: Q9UM07
Protein name: Protein-arginine deiminase type-4